L-phenylalanine degradation in Pseudomonas syringae pv. syringae (strain B728a)

Class: Amino-acid degradation

Sub-pathway: acetoacetate and fumarate from L-phenylalanine
Step 4 of 6: Homogentisate 1,2-dioxygenase, gene hmgA (Psyr_3326), UniProt Q4ZR64, EC 1.13.11.5
  homogentisate + O2 = 4-maleylacetoacetate + H(+) [RHEA:15449]
  Cofactors: Fe cation
  Evidence for the pathway: by sequence model
